XPNPEP1 (X-prolyl aminopeptidase (aminopeptidase P) 1, soluble)
Signalling relations curated in SPIKE. Organism: Homo sapiens.

- Interacts with: RINT1 (Y2H) [PMID 16169070, 17145710]; MAPK9 (IP) [PMID 16169070]; DISC1 (Y2H) [PMID 17043677, 17145710]; POLA2 (IP) [PMID 16169070]